MNXR160100: Long O-antigen consisting of 25 repeat units group O:6 14 to lipopolysaccharide ligase

Reaction: Extracellular lipopolysaccharide group O:6 14 with a long O antigen polysaccharide + undecaprenyl diphosphate = Periplasmic O antigen group O:6 14 polysaccharide with a long chain length (25 repeat units) + Core oligosaccharide lipid A
Not balanced or not checked.
Compounds:
- Extracellular lipopolysaccharide group O:6 14 with a long O antigen polysaccharide (MNXM1092197; biggM:LPS6_14__L)
- undecaprenyl diphosphate (MNXM1364680; chebi:53042), C55H92O7P2, charge 0, SMILES CC(C)=CCCC(C)=CCCC(C)=CCCC(C)=CCCC(C)=CCCC(C)=CCCC(C)=CCCC(C)=CCCC(C)=CCCC(C)=CCCC(C)=CCOP(=O)(O)OP(=O)(O)O
- Periplasmic O antigen group O:6 14 polysaccharide with a long chain length (25 repeat units) (MNXM1092405; biggM:OA6_14__L)
- Core oligosaccharide lipid A (MNXM47647; biggM:colipa), C176H307N2O100P4, charge -7, SMILES CCCCCCCCCCCCCC(=O)OC(CCCCCCCCCCC)CC(=O)OC1C(NC(=O)CC(CCCCCCCCCCC)OC(=O)CCCCCCCCCCC)C(OCC2OC(OP(=O)([O-])O)C(NC(=O)CC(O)CCCCCCCCCCC)C(OC(=O)CC(O)CCCCCCCCCCC)C2O)OC(COC2(C(=O)[O-])CC(OC3(C(=O)[O-])CC(OC4(C(=O)[O-])CC(O)C(O)C(C(O)CO)O4)C(OC4OC(C)C(O)C(O)C4O)C(C(O)CO)O3)C(OC3OC(C(O)CO)C(OP(=O)([O-])O)C(OC4OC(C(O)COC5OC(C(O)CO)C(O)C(O)C5O)C(OP(=O)([O-])O)C(OC5OC(COC6OC(CO)C(O)C(O)C6O)C(O)C(OC6OC(CO)C(O)C(O)C6OC6OC(COC7OC(C(O)CO)C(O)C(O)C7O)C(O)C(O)C6O)C5O)C4O)C3O)C(C(O)CO)O2)C1OP(=O)([O-])O

The same reaction in each source database:
- BiGG OA6_14LL (Long O-antigen consisting of 25 repeat units group O:6 14 to lipopolysaccharide ligase): H+ + Undecaprenyl diphosphate + Extracellular lipopolysaccharide group O:6 14 with a long O antigen polysaccharide = Core oligosaccharide lipid A + Periplasmic O antigen group O:6 14 polysaccharide with a long chain length (25 repeat units)
